Drug: Trabedersen (INN/BAN)
KEGG drug D10203

Properties
Formula: C177H225N60O94P17S17
Exact mass: 5764.5462
Mol weight: 5768.73
Type: Antisense oligonucleotide

Efficacy
Antineoplastic, Translation inhibitor

Targets
TGFB2 (mRNA)

Classification
Target-based classification of drugs > Cytokines and receptors > Cytokines > Transforming growth factors (RSTK-binding) > TGFB2

Cross-references
PubChem: 350078323
